Reaction: 1,2-Diacyl-sn-glycerol(16:1(9Z)/16:0) (MNXM1091520) + ATP (MNXM3) = 1-9-Hexadecenoyl-2-Hexadecanoyl-sn-glycerol-3-phosphate (MNXM1093534) + ADP (MNXM40333)
Not balanced or not checked.
Compounds:
- 1,2-Diacyl-sn-glycerol(16:1(9Z)/16:0) (MNXM1091520; biggM:12dgr1619Z160)
- ATP (MNXM3; chebi:30616), C10H12N5O13P3, charge -4, SMILES NC1=NC=NC2=C1N=CN2[C@@H]1O[C@H](COP(=O)([O-])OP(=O)([O-])OP(=O)([O-])[O-])[C@@H](O)[C@H]1O
- 1-9-Hexadecenoyl-2-Hexadecanoyl-sn-glycerol-3-phosphate (MNXM1093534; biggM:pa1619Z160)
- ADP (MNXM40333; chebi:456216), C10H12N5O10P2, charge -3, SMILES NC1=NC=NC2=C1N=CN2[C@@H]1O[C@H](COP(=O)([O-])OP(=O)([O-])[O-])[C@@H](O)[C@H]1O

The same reaction in each source database:
- BiGG: ADP C10H12N5O10P2 + H+ + 1-9-Hexadecenoyl-2-Hexadecanoyl-sn-glycerol-3-phosphate = ATP C10H12N5O13P3 + 1,2-Diacyl-sn-glycerol(16:1(9Z)/16:0)

Names: Diacylglycerol kinase(16:1(9Z)/16:0)

Source identifiers: BiGG DAGK_HDE_PALM
MetaNetX MNXR155609
